Plasmacytoid dendritic cell as the Swiss army knife of the immune system: Molecular regulation of their multifaceted functions
The plasmacytoid dendritic cell as the Swiss army knife of the immune system: Molecular regulation of their multifaceted functions. Julien J. Karrich, et al. J Immunol. ;193(12):5772-5778. PMC4258904, Figure 2

PDC selectively express TLR7 and TLR9, which are expressed in the endosomal compartment. TLR activation is mediated by engagement of viral single strand RNA and bacterial DNA, respectively (non self-recognition). Self-nucleic acids, in complex with the small cationic antimicrobial peptide LL-37 are able to trigger TLR7/9 in pDC. Entry of self-DNA/LL-37 complexes can also be facilitated by plasma cell-derived autoantibodies that engage FcγRIIA. In addition, TLR7 can be activated by synthetic compounds such as Imiquimod or R848, while TLR9 recognizes synthetic CpG oligodeoxynucleotides, including CpG-A and CpG-B. TLR7/9 triggering leads to activation of the myeloid primary-response gene 88 (MyD88) and downstream signaling cascade via NFκB pathway, IRF5/7, and MAPK. This ultimately lead to expression of type I/III IFN, pro-inflammatory cytokines IL6 and TNFα, and costimulatory molecules, such as CD40, CD80, and CD86, that are the key components of pDC-derived antiviral response and antigen presentation. In addition pDC can exert cytotoxic properties via expression of TRAIL, and Granzyme B, which is also involved in the tolerogenic properties of pDC within tumor environment. On the right are listed the different functions of pDC and the different regulators that separate the physiological aspects from the dysfunctional pDC-derived pathophysiology. Antiviral response is mainly controlled via miRNA regulations (miR-146a, miR-155/miR-155*) and failure to do so can lead to autoimmune diseases such as SLE, Sjögren’s syndrome, and psoriasis.

Text mining of the figure suggests these Homo sapiens genes: MIR155, BTK, TLR7, TLR9, MYD88, TRAF3, TRAF6, CD80, CD40, CD86, IRAK1, IRAK4, IRF7, IRF5, NAB2, LAG3
